Enzyme: MAP2K6 (mitogen-activated protein kinase kinase 6)
Species: Homo sapiens
Database: iPTMnet

Substrates (phosphorylation sites) (6):
- MAPK14 (mitogen-activated protein kinase 14): Y182 (HPRD); T180 (HPRD); T180 (neXtProt); Y182 (neXtProt); T180 (UniProt); Y182 (UniProt); PMID 16153436, 16497976, 17016520, 18088087, 18452278, 18669648, 18691976, 19651622, 19901323, 20068231, 17322306, 18767875 and 1 more
- MAPK12 (mitogen-activated protein kinase 12): T183 (HPRD); T183 (neXtProt); Y185 (neXtProt); T183 (SIGNOR); Y185 (SIGNOR); PMID 11062067, 10848581, 11010976, 19230643
- STAT4 (signal transducer and activator of transcription 4): S721 (HPRD); S721 (UniProt); PMID 10961885
- MAPK13 (mitogen-activated protein kinase 13): T180 (HPRD); T180 (neXtProt); Y182 (neXtProt); T180 (UniProt); Y182 (UniProt); PMID 9218798, 9790884, 9374491
- PAK6 (p21 (RAC1) activated kinase 6): Y566 (SIGNOR); PMID 15550393
- MAPK11 (mitogen-activated protein kinase 11): T180 (neXtProt); Y182 (neXtProt); T180 (UniProt); Y182 (UniProt); PMID 9790884, 15356147
